Metabolism of other amino acids in Haemonchus contortus
Subsystem of Haecon_GEMv05, a genome-scale metabolic model of Haemonchus contortus. It holds 19 reactions and 13 genes.

1. ATP:selenate adenylyltransferase (MAR07128), EC 2.7.7.4
   ATP + H+ + selenate -> adenylylselenate + PPi  (cytosol)
   Genes: V3C99_009343

2. ATP:adenylylsulfate 3'-phosphotransferase (MAR07129), EC 2.7.1.25
   adenylylselenate + ATP -> 3-phosphoadenylylselenate + ADP + H+  (cytosol)
   Genes: V3C99_009343

3. MAR07130
   3-phosphoadenylylselenate + NADPH -> H+ + NADP+ + PAP + selenite  (cytosol)

4. hydrogen selenide:NADP+ oxidoreductase (MAR07131), EC 1.8.1.9
   4 H+ + 3 NADPH + selenite <-> 3 H2O + 3 NADP+ + selenide  (cytosol)
   Genes: V3C99_009732

5. ATP:selenide, water phosphotransferase (MAR07132), EC 2.7.9.3
   ATP + H2O + selenide -> AMP + Pi + selenophosphate  (cytosol)
   Genes: V3C99_009248

6. L-selenocysteine selenide-lyase (L-alanine-forming) (MAR07133), EC 4.4.1.16
   alanine + H+ + pyridoxal-phosphate + selenide <-> pyridoxine-phosphate + selenocysteine  (cytosol)
   Genes: V3C99_011220

7. S-Adenosyl-L-methionine:thiol S-methyltransferase (MAR07140), EC 2.1.1.9
   H+ + SAH + se-methyl-L-selenocysteine <-> SAM + selenocysteine  (cytosol)

8. Se-Adenosylselenohomocysteine hydrolase (MAR07136), EC 3.3.1.1
   H2O + se-adenosyl-L-selenohomocysteine <-> adenosine + selenohomocysteine  (cytosol)
   Genes: V3C99_003883

9. MAR07138, EC 1.14.13.8
   H+ + NADPH + O2 + selenomethionine -> H2O + NADP+ + selenomethionine-se-oxide  (cytosol)
   Genes: V3C99_005731 or V3C99_008333
   Evidence: PMID 17173378, 15037206

10. ATP:L-selenomethione S-adenosyltransferase (MAR07139), EC 2.5.1.6
   ATP + H2O + selenomethionine <-> Pi + PPi + se-adenosylselenomethionine  (cytosol)
   Genes: V3C99_009119

11. Se-methyl-L-selenocysteine methaneselenol-lyase (deaminating (MAR07141), EC 4.4.1.16
   H2O + se-methyl-L-selenocysteine -> H+ + methaneselenol + NH3 + pyruvate  (cytosol)
   Genes: V3C99_011220

12. Selenomethionine:tRNAMet ligase (AMP-forming) (MAR07620), EC 6.1.1.10
   ATP + selenomethionine + tRNA(met) -> AMP + PPi + selenomethionyl-tRNA(met)  (cytosol)
   Genes: V3C99_001182 or V3C99_007422

13. D-alanine:oxygen oxidoreductase (deaminating) (MAR07647), EC 1.4.3.3
   D-alanine + FAD + H2O -> FADH2 + H+ + NH3 + pyruvate  (peroxisome)
   Genes: V3C99_006169 or V3C99_015739

14. MAR08640, EC 2.1.1.37
   DNA + se-adenosylselenomethionine -> DNA-5-methylcytosine + H+ + se-adenosyl-L-selenohomocysteine  (nucleus)
   Genes: V3C99_008027

15. D-Arginine:oxygen oxidoreductase (deaminating) (MAR08689), EC 1.4.3.3
   D-arginine + FAD + H2O -> 5-guanidino-2-oxopentanoate + FADH2 + H+ + NH3  (peroxisome)
   Genes: V3C99_006169 or V3C99_015739

16. D-Ornithine:oxygen oxidoreductase (deaminating) (MAR08690), EC 1.4.3.3
   D-ornithine + FAD + H2O -> 5-amino-2-oxopentanoic acid + FADH2 + H+ + NH3  (peroxisome)
   Genes: V3C99_006169 or V3C99_015739

17. Methionine Synthase (MAR04011), EC 2.1.1.13
   5-methyl-THF + selenohomocysteine -> H+ + THF + selenomethionine  (nucleus)

18. Methionine Synthase (MAR04013), EC 2.1.1.13
   5-methyl-THF + selenohomocysteine -> H+ + selenomethionine + THF  (endoplasmic reticulum)

19. Flavin-Containing Monooxygenase (MAR04009), EC 1.14.13.8
   H+ + NADPH + O2 + selenomethionine -> H2O + NADP+ + selenomethionine-se-oxide  (endoplasmic reticulum)
   Genes: V3C99_005731 or V3C99_008333